# yqeZ to yqfB operon

Organism: Bacillus subtilis 168
Source: SubtiWiki

Genes in order:
1. yqeZ (BSU_25390): NfeD family protein NfeD1b, serine protease
2. floA (BSU_25380): flottilin-like protein
3. yqfB (BSU_25370): resistence protein (against sublancin)

Sigma factor: sigW
